Frizzled-3 (gene FZD3, UniProt Q9NPG1, HMDBP07699, locus 8p21); also called Fz-3, hFz3

Organism: Homo sapiens
Location: Membrane; Multi-pass membrane protein
General function: Involved in cell surface receptor linked signaling pathway
Specific function: Receptor for Wnt proteins. Most of frizzled receptors are coupled to the beta-catenin canonical signaling pathway, which leads to the activation of disheveled proteins, inhibition of GSK- 3 kinase, nuclear accumulation of beta-catenin and activation of Wnt target genes. A second signaling pathway involving PKC and calcium fluxes has been seen for some family members, but it is not yet clear if it represents a distinct pathway or if it can be integrated in the canonical pathway, as PKC seems to be required for Wnt-mediated inactivation of GSK-3 kinase. Both pathways seem to involve interactions with G-proteins. May be involved in transduction and intercellular transmission of polarity information during tissue morphogenesis and/or in differentiated tissues
Domains: Fz (PF01392), Frizzled (PF01534)

Associated metabolites:
Calcium

Gene Ontology:
Component: cell part; membrane
Function: transmembrane receptor activity; receptor activity; signal transducer activity; molecular transducer activity
Process: signaling; signaling pathway; cell surface receptor linked signaling pathway

References:
PMID 15340161, PMID 10777673, PMID 10873558, PMID 11407985